22-Oxo-docosanoate (cpd20877) in ModelSEED biochemistry

formula C22H41O3, charge -1, mass 354.0; SMILES O=CCCCCCCCCCCCCCCCCCCCCC(=O)[O-]; InChIKey PYBWSGBQPKXKOQ-UHFFFAOYSA-M

Synonyms: 22-ketobehenate; 22-ketodocosanoate; 22-oxo-C22:0(1-); 22-oxo-behenate; 22-oxobehenate; 22-oxodocosanoate; omega-ketobehenate; omega-ketodocosanoate(1-)

KEGG C19624; MetaCyc CPD-13098; ChEBI 76298

Formed in:
- 22-Hydroxydocosanoate => 2 H+ + 22-Oxo-docosanoate (rxn16294, EC 1.1.-.-)
- NADP + 22-Hydroxydocosanoate <=> NADPH + H+ + 22-Oxo-docosanoate (rxn22476, EC 1.1.1.-)
- O2 + 22-Hydroxydocosanoate => H2O2 + 22-Oxo-docosanoate (rxn37248)
- O2 + 22-Hydroxydocosanoate + reduced [NADPH--hemoprotein reductase] <=> 2 H2O + H+ + 22-Oxo-docosanoate + oxidized [NADPH--hemoprotein reductase] (rxn50933)
- NAD + 22-Hydroxydocosanoate <=> NADH + H+ + 22-Oxo-docosanoate (rxn51109)
Consumed in:
- 22-Oxo-docosanoate => Docosanedioate (rxn16297, EC 1.2.-.-)
- H2O + NADP + 22-Oxo-docosanoate => NADPH + 2 H+ + Docosanedioate (rxn22477, EC 1.2.1.-)
- H2O + NAD + 22-Oxo-docosanoate => NADH + 2 H+ + Docosanedioate (rxn50926)
- O2 + 22-Oxo-docosanoate + reduced [NADPH--hemoprotein reductase] <=> H2O + 2 H+ + Docosanedioate + oxidized [NADPH--hemoprotein reductase] (rxn50930)